A biochemical reaction

Equation
2-Oxo-7-methylthioheptanoic acid + Acetyl-CoA + H2O <=> 2-(5'-Methylthio)pentylmalic acid + CoA

Compounds
* H2O (C00001, H2O)
* CoA (C00010, C21H36N7O16P3S)
* Acetyl-CoA (C00024, C23H38N7O17P3S)
* 2-Oxo-7-methylthioheptanoic acid (C17220, C8H14O3S)
* 2-(5'-Methylthio)pentylmalic acid (C17222, C10H18O5S)

Substrate-product pairs
* CoA / Acetyl-CoA (RC00004)
* 2-Oxo-7-methylthioheptanoic acid / 2-(5'-Methylthio)pentylmalic acid (RC00067)

Pathways
* Glucosinolate biosynthesis (map00966)
* 2-Oxocarboxylic acid metabolism (map01210)

This reaction is acetyl-CoA:7-methylthio-2-oxoheptanoate C-acetyltransferase (thioester-hydrolysing, carboxymethyl-forming).
KEGG reaction R08631

Enzymes
* methylthioalkylmalate synthase (EC 2.3.3.17)

Orthologs
* methylthioalkylmalate synthase 3 (MAM3, IMS2, K15742): Arabidopsis IMS2
